L-arginine biosynthesis in Lysinibacillus sphaericus (strain C3-41)

Class: Amino-acid biosynthesis

Sub-pathway: carbamoyl phosphate from bicarbonate
Step 1 of 1: Carbamoyl phosphate synthase large chain, gene carB (Bsph_1464), UniProt B1HQC1, EC 6.3.4.16, 6.3.5.5
  hydrogencarbonate + L-glutamine + 2 ATP + H2O = carbamoyl phosphate + L-glutamate + 2 ADP + phosphate + 2 H(+) [RHEA:18633]
  hydrogencarbonate + NH4(+) + 2 ATP = carbamoyl phosphate + 2 ADP + phosphate + 2 H(+) [RHEA:18029]
  Cofactors: Mg(2+), Mn(2+)
  Function: Large subunit of the glutamine-dependent carbamoyl phosphate synthetase (CPSase). CPSase catalyzes the formation of carbamoyl phosphate from the ammonia moiety of glutamine, carbonate, and phosphate donated by ATP, constituting the first step of 2 biosynthetic pathways, one leading to arginine and/or urea and the other to pyrimidine nucleotides. The large subunit (synthetase) binds the substrates ammonia (free or transferred from glutamine from the small subunit), hydrogencarbonate and ATP and carries out an ATP-coupled ligase reaction, activating hydrogencarbonate by forming carboxy phosphate which reacts with ammonia to form carbamoyl phosphate.
  Evidence for the pathway: by sequence model
